RHEA:55580: glutamine kinase

Enzyme classification: EC 2.7.3.13, glutamine kinase
Equation: L-glutamine + ATP + H2O = N(5)-phospho-L-glutamine + AMP + phosphate + 2 H(+)
Left side:
- L-glutamine [L-glutamine zwitterion]: CHEBI:58359; formula C5H10N2O3, charge 0; SMILES NC(=O)CC[C@H]([NH3+])C(=O)[O-]
- ATP [ATP(4−)]: CHEBI:30616; formula C10H12N5O13P3, charge -4; SMILES Nc1ncnc2c1ncn2[C@@H]1O[C@H](COP(=O)([O-])OP(=O)([O-])OP(=O)([O-])[O-])[C@@H](O)[C@H]1O
- H2O [water]: CHEBI:15377; formula H2O, charge 0; SMILES O
Right side:
- N(5)-phospho-L-glutamine [N5-phospho-L-glutamine(2−)]: CHEBI:139073; formula C5H9N2O6P, charge -2; SMILES [NH3+][C@@H](CCC(=O)NP(=O)([O-])[O-])C(=O)[O-]
- AMP [adenosine 5'-monophosphate(2−)]: CHEBI:456215; formula C10H12N5O7P, charge -2; SMILES Nc1ncnc2c1ncn2[C@@H]1O[C@H](COP(=O)([O-])[O-])[C@@H](O)[C@H]1O
- phosphate [hydrogenphosphate]: CHEBI:43474; formula HO4P, charge -2; SMILES O=P([O-])([O-])O
- 2 x H(+) [hydron]: CHEBI:15378; formula H, charge 1; SMILES [H+]
Reaction SMILES (left to right): NC(=O)CC[C@H]([NH3+])C(=O)[O-].NC1=NC=NC2=C1N=CN2[C@@H]1O[C@H](COP(=O)([O-])OP(=O)([O-])OP(=O)([O-])[O-])[C@@H](O)[C@H]1O.[H]O[H]>>[NH3+][C@@H](CCC(=O)NP(=O)([O-])[O-])C(=O)[O-].NC1=NC=NC2=C1N=CN2[C@@H]1O[C@H](COP(=O)([O-])[O-])[C@@H](O)[C@H]1O.O=P([O-])([O-])O.[H+].[H+]
Status: approved, chemically balanced.
Cross-references: MetaCyc RXN-18998; KEGG R11941

Enzymes curated in Swiss-Prot (1 proteins, 1 organisms):
- Campylobacter jejuni subsp. jejuni serotype O:2 (strain ATCC 700819 / NCTC 11168): Cj1418c, L-glutamine kinase (Q0P8J6; experimental; PMID:28650156, PMID:30142271)

Literature: PMID:28650156
